Automatic matches of the figure's words to Homo sapiens gene names (unchecked): TTR, TH, SON

Caption: Sulfur oxidation pathways in the four Sulfuriferula strains, highlighting differences in metabolic capabilities based on genome reconstruction: (a) GW1, (b) HF6a, (c) GW6, and (d) AH1. Enzymes are as follows: tth, tetrathionate hydrolase (61); dox, thiosulfate oxidoreductase, tetrathionate forming (63); ttr, tetrathionate reductase (64); Sox, multicomponent sulfur oxidation pathway (48); sre, sulfur reductase (85); psr, polysulfide reductase (86); sqr, sulfide:quinone oxidoreductase (45); fcc, flavocytochrome c sulfide dehydrogenase (87); SOR, sulfur oxygenase reductase (60); dsr, dissimilatory sulfite reductase (88); sdo, sulfur dioxygenase (58); hdr, heterodisulfide reductase (62); soe, sulfite dehydrogenase (56); sorAB, sulfite dehydrogenase (89); aprAB, adenylylsulfate reductase (90); sat, dissimilatory sulfate adenylyltransferase (91)
Paper: Diverse Sulfuriferula spp. from sulfide mineral weathering environments oxidize ferrous iron and reduced inorganic sulfur compounds. Kathryn K. Hobart, et al. Appl Environ Microbiol. 2025 Jul;91(7). PMC12285272, F5
Pathway figure: Sulfur oxidation pathways in the four Sulfuriferula strains, highlighting differences in metabolic capabilities based on genome reconstruction: (a) GW1, (b) HF6a, (c) GW6, and (d) AH1
